OptFlux repository model Arabidopsis_core_model: methionine synthesis, THF recycling
Organism: Arabidopsis thaliana
2 reactions and 10 genes.

1. 5M-THF oxidoreductase (5M-THFOR_c), EC 1.5.1.20
   Nicotinamide adenine dinucleotide - reduced + 5,10-Methylenetetrahydrofolate -> Nicotinamide adenine dinucleotide + 5-Methyltetrahydrofolate  (cytosol)
   Genes: 2*(MTHFR2 [AT2G44160] or MTHFR1 [AT3G59970])

2. Gly hydroxymethyltransferase (GlyHMT_c), EC 2.1.2.1
   H2O, water + Glycine + 5,10-Methylenetetrahydrofolate <-> 5,6,7,8-Tetrahydrofolate + Serine  (cytosol)
   Genes: 4*(SHM4 [AT4G13930] or EDA36 [AT4G13890] or SHM6 [AT1G22020] or SHM7 [AT1G36370] or SHM1 [AT4G37930] or SHM2 [AT5G26780])